Selenocysteinyl-tRNA(Sec) biosynthesis in Haloarcula marismortui (strain ATCC 43049 / DSM 3752 / JCM 8966 / VKM B-1809) (Halobacterium marismortui)

Class: Aminoacyl-tRNA biosynthesis

Sub-pathway: L-seryl-tRNA(Sec) from L-serine and tRNA(Sec)
Step 1 of 1: Serine--tRNA ligase, gene serS (rrnAC2808), UniProt P54221, EC 6.1.1.11
  tRNA(Ser) + L-serine + ATP = L-seryl-tRNA(Ser) + AMP + diphosphate + H(+) [RHEA:12292]
  tRNA(Sec) + L-serine + ATP = L-seryl-tRNA(Sec) + AMP + diphosphate + H(+) [RHEA:42580]
  Location: Cytoplasm
